Coenzyme A biosynthesis bifunctional protein coaBC (coaBC, b3639, UniProt P0ABQ0); also called DNA/pantothenate metabolism flavoprotein, Phosphopantothenoylcysteine decarboxylase, PPCDC, CoaC, Phosphopantothenate--cysteine ligase, CoaB, PPC synthetase, PPCS, Phosphopantothenoylcysteine synthase

Organism: Escherichia coli K-12 MG1655
EC: 4.1.1.36, 6.3.2.5
General function: Involved in phosphopantothenate--cysteine ligase activity
Specific function: Catalyzes two steps in the biosynthesis of coenzyme A. In the first step cysteine is conjugated to 4'-phosphopantothenate to form 4-phosphopantothenoylcysteine, in the latter compound is decarboxylated to form 4'-phosphopantotheine

Reactions:
D-4'-Phosphopantothenate + Cytidine triphosphate + L-Cysteine => Cytidine monophosphate + Pyrophosphate + Hydrogen ion + 4-Phosphopantothenoylcysteine

Metabolites:
4'-phosphopantetheine; 4-Phosphopantothenoylcysteine; Adenosine monophosphate; Adenosine triphosphate; Carbon dioxide; Cytidine monophosphate; Cytidine triphosphate; D-4'-Phosphopantothenate; Hydrogen ion; L-Cysteine; Pantetheine 4'-phosphate; pantotheine 4'-phosphate; Pyrophosphate

Gene Ontology:
Function: acid-amino acid ligase activity; binding; carbon-carbon lyase activity; carboxy-lyase activity; catalytic activity; FMN binding; ligase activity; ligase activity, forming carbon-nitrogen bonds; lyase activity; nucleotide binding; phosphopantothenate--cysteine ligase activity; phosphopantothenoylcysteine decarboxylase activity
Process: cellular metabolic process; coenzyme A biosynthetic process; coenzyme biosynthetic process; coenzyme catabolic process; coenzyme metabolic process; cofactor metabolic process; metabolic process; pantothenate catabolic process

References:
PMID 9278503, PMID 7686882, PMID 16738553, PMID 11358972, PMID 12140293, PMID 14686929, PMID 10922366, PMID 6139280, PMID 15530362, PMID 11278255